BW 373U86
organism not stated, Comparative Toxicogenomics Database, MeSH C083877

Interactions in context:
- BW 373U86 binds to and results in increased activity of OPRD1 protein (PMID 7493622)
